# Aziprotryne
KEGG compound C19099

Properties:
  Formula: C7H11N7S
  Exact mass: 225.0797
  Mol weight: 225.28

Classification:
  Pesticides > Obsolete pesticides > Herbicides > Triazine herbicides

Cross-references:
  CAS: 4658-28-0
  PubChem: 124489771
  ChEBI: 82221
